Reactions of EC class 3.5.1 outside named pathways (BKMS-react) (part 1 of 2)

- N4-(beta-N-acetylglucosaminyl)-L-asparaginase (EC 3.5.1.26): 1-beta-aspartyl-N-acetyl-D-glucosaminylamine + H2O = L-asparagine + N-acetyl-D-glucosamine
   note: natural substrates
   ids: KEGG R01266; MetaCyc 3.2.2.11-RXN; SABIO-RK 1483; BRENDA BR19225
- biotinidase (EC 3.5.1.12): biotin amide + H2O = biotin + NH3
   note: natural substrates
   ids: KEGG R01076; MetaCyc BIOTINIDASE-RXN; BRENDA BR19234
- acyl-lysine deacylase (EC 3.5.1.17): N6-acyl-L-lysine + H2O = a carboxylate + L-lysine
   note: natural substrates, generic
   ids: KEGG R00545; MetaCyc ACYL-LYSINE-DEACYLASE-RXN; BRENDA BR19237
- hippurate hydrolase (EC 3.5.1.32); N-feruloylglycine deacylase (EC 3.5.1.71): hippurate + H2O = benzoate + glycine
   note: natural substrates
   ids: KEGG R01424; MetaCyc HIPPURATE-HYDROLASE-RXN; BRENDA BR19245
- acylagmatine amidase (EC 3.5.1.40): benzoylagmatine + H2O = benzoate + agmatine
   note: natural substrates
   ids: KEGG R01425; MetaCyc ACYLAGMATINE-AMIDASE-RXN; BRENDA BR19246
- acetylspermidine deacetylase (EC 3.5.1.48): N8-acetylspermidine + H2O = acetate + spermidine
   note: natural substrates
   ids: KEGG R07300; MetaCyc ACETYLSPERMIDINE-DEACETYLASE-RXN; BRENDA BR19249
- Nalpha-benzyloxycarbonylleucine hydrolase (EC 3.5.1.64): Nalpha-benzyloxycarbonyl-L-leucine + H2O = benzyl alcohol + CO2 + L-leucine
   note: natural substrates
   ids: KEGG R02552; MetaCyc 3.5.1.64-RXN; BRENDA BR19252
- aryl-acylamidase (EC 3.5.1.13): an anilide + H2O = a carboxylate + aniline
   note: general reaction; natural substrates
   ids: KEGG R01862; MetaCyc ARYL-ACYLAMIDASE-RXN; BRENDA BR22681
- aspartoacylase (EC 3.5.1.15): N-acyl-L-aspartate + H2O = a carboxylate + L-aspartate
   note: natural substrates, generic
   ids: KEGG R00546; MetaCyc ASPARTOACYLASE-RXN; BRENDA BR22682
- glutaminase (EC 3.5.1.2); D-glutaminase (EC 3.5.1.35); glutamin-(asparagin-)ase (EC 3.5.1.38): D-glutamine + H2O = D-glutamate + NH3
   note: natural substrates
   ids: KEGG R01579; MetaCyc D-GLUTAMINASE-RXN; BRENDA BR22687
- N-methyl-2-oxoglutaramate hydrolase (EC 3.5.1.36): N-methyl-2-oxoglutaramate + H2O = 2-oxoglutarate + methylamine
   note: natural substrates
   ids: KEGG R01587; MetaCyc N-METHYL-2-OXOGLUTARAMATE-HYDROLASE-RXN; BRENDA BR22688
- alkylamidase (EC 3.5.1.39): N-methylhexanamide + H2O = hexanoate + methylamine
   note: natural substrates
   ids: KEGG R03620; MetaCyc ALKYLAMIDASE-RXN; BRENDA BR22690
- asparaginase (EC 3.5.1.1); biotinidase (EC 3.5.1.12); nicotinamidase (EC 3.5.1.19); glutaminase (EC 3.5.1.2); citrullinase (EC 3.5.1.20); 2-(acetamidomethylene)succinate hydrolase (EC 3.5.1.29); omega-amidase (EC 3.5.1.3); 5-aminopentanamidase (EC 3.5.1.30); D-glutaminase (EC 3.5.1.35); glutamin-(asparagin-)ase (EC 3.5.1.38); amidase (EC 3.5.1.4); nicotinamide-nucleotide amidase (EC 3.5.1.42); peptidyl-glutaminase (EC 3.5.1.43); protein-glutamine glutaminase (EC 3.5.1.44); urease (EC 3.5.1.5); pentanamidase (EC 3.5.1.50); beta-ureidopropionase (EC 3.5.1.6): a monocarboxylic acid amide + H2O = a monocarboxylate + NH3
   note: general reaction; natural substrates
   ids: KEGG R03909,R06134; MetaCyc AMIDASE-RXN; BRENDA BR22691,BS140488,BS140498,BS140540
- omega-amidase (EC 3.5.1.3); amidase (EC 3.5.1.4); pentanamidase (EC 3.5.1.50): pentanamide + H2O = pentanoate + NH3
   note: natural substrates
   ids: KEGG R02938; MetaCyc PENTANAMIDASE-RXN; BRENDA BR22695
- 4-acetamidobutyryl-CoA deacetylase (EC 3.5.1.51): 4-acetamidobutanoyl-CoA + H2O = acetate + 4-aminobutanoyl-CoA
   note: natural substrates
   ids: KEGG R04056; MetaCyc 4-ACETAMIDOBUTYRYL-COA-DEACETYLASE-RXN; BRENDA BR22696
- L-proline amide hydrolase (EC 3.5.1.101); tryptophanamidase (EC 3.5.1.57): L-tryptophanamide + H2O = L-tryptophan + NH3
   note: natural substrates
   ids: KEGG R00682; MetaCyc TRYPTOPHANAMIDASE-RXN; BRENDA BR22701
- N-benzyloxycarbonylglycine hydrolase (EC 3.5.1.58); Nalpha-benzyloxycarbonylleucine hydrolase (EC 3.5.1.64): N-benzyloxycarbonylglycine + H2O = benzyl alcohol + CO2 + glycine
   note: natural substrates
   ids: KEGG R02551; MetaCyc N-BENZYLOXYCARBONYLGLYCINE-HYDROLASE-RXN; BRENDA BR22702
- amidase (EC 3.5.1.4); N-(long-chain-acyl)ethanolamine deacylase (EC 3.5.1.60); fatty acid amide hydrolase (EC 3.5.1.99): N-(long-chain-acyl)ethanolamine + H2O = a long-chain carboxylate + ethanolamine
   note: natural substrates
   ids: KEGG R02041; MetaCyc 3.5.1.60-RXN,RXN-20507; SABIO-RK 15172; BRENDA BR22704,BS419485
- mimosinase (EC 3.5.1.61): (S)-2-amino-3-(3-hydroxy-4-oxo-4H-pyridin-1-yl)propanoate + H2O = 3-hydroxy-4H-pyrid-4-one + L-serine
   note: natural substrates
   ids: KEGG R04350; MetaCyc MIMOSINASE-RXN; BRENDA BR22705
- glutaminase (EC 3.5.1.2); theanine hydrolase (EC 3.5.1.65): N5-ethyl-L-glutamine + H2O = L-glutamate + ethylamine
   note: natural substrates
   ids: KEGG R02930; MetaCyc THEANINE-HYDROLASE-RXN; BRENDA BR22706,BS407248
- N-feruloylglycine deacylase (EC 3.5.1.71): N-feruloylglycine + H2O = ferulate + glycine
   note: natural substrates
   ids: KEGG R03579; MetaCyc N-FERULOYLGLYCINE-DEACYLASE-RXN; BRENDA BR22709
- D-benzoylarginine-4-nitroanilide amidase (EC 3.5.1.72): N-benzoyl-D-arginine-4-nitroanilide + H2O = N-benzoyl-D-arginine + 4-nitroaniline
   note: natural substrates
   ids: KEGG R04113; MetaCyc 3.5.1.72-RXN; SABIO-RK 3838; BRENDA BR22710
- urethanase (EC 3.5.1.75): urethane + H2O = ethanol + CO2 + NH3
   note: natural substrates
   ids: KEGG R02359; MetaCyc URETHANASE-RXN; BRENDA BR22712
- Arylalkyl acylamidase (EC 3.5.1.76); (S)-N-acetyl-1-phenylethylamine hydrolase (EC 3.5.1.85): N-acetylphenylethylamine + H2O = phenylethylamine + acetate
   note: natural substrates
   ids: KEGG R07301; MetaCyc 3.5.1.85-RXN; BRENDA BR22714
- N-acyl-aromatic-L-amino acid amidohydrolase (EC 3.5.1.114): an N-acyl-aromatic-L-amino acid + H2O = an aromatic-L-amino acid + a carboxylate
   note: natural substrates, generic
   ids: MetaCyc RXN-13683; BRENDA BR29506
- asparaginase (EC 3.5.1.1); 1-carboxybiuret hydrolase (EC 3.5.1.131); omega-amidase (EC 3.5.1.3); glutamin-(asparagin-)ase (EC 3.5.1.38); amidase (EC 3.5.1.4): a monoamide of a dicarboxylate + H2O = a dicarboxylate + NH3
   note: natural substrates
   ids: MetaCyc RXN-20069; SABIO-RK 10247; BRENDA BR29508
- peptidyl-glutaminase (EC 3.5.1.43): alpha-N-peptidyl-L-glutamine + H2O = alpha-N-peptidyl-L-glutamate + NH3
   note: natural substrates, protein
   ids: KEGG R04341; MetaCyc PEPTIDYL-GLUTAMINASE-RXN; BRENDA BR29510
- carnitinamidase (EC 3.5.1.73): L-carnitineamide + H2O = L-carnitine + NH3 + H+
   note: natural substrates
   ids: KEGG R01922; MetaCyc CARNITINAMIDASE-RXN; BRENDA BR29515
- N-carbamoyl-L-amino-acid hydrolase (EC 3.5.1.87): an N-carbamoyl-L-2-amino acid (a 2-ureido carboxylate) + H2O = an L-2-amino acid + NH3 + CO2
   note: natural substrates, generic
   ids: KEGG R05782; MetaCyc 3.5.1.87-RXN; BRENDA BR29517,BS432666
- N-acetylglucosaminylphosphatidylinositol deacetylase (EC 3.5.1.89): 6-(N-acetyl-alpha-D-glucosaminyl)-1-phosphatidyl-1D-myo-inositol + H2O = 6-(alpha-D-glucosaminyl)-1-phosphatidyl-1D-myo-inositol + acetate
   note: natural substrates
   ids: KEGG R03482; MetaCyc 3.1.1.69-RXN; BRENDA BR29519
- Arylalkyl acylamidase (EC 3.5.1.76): N-Acetylarylalkylamine + H2O = arylalkylamine + acetate
   note: natural substrates, generic
   ids: KEGG R04727; MetaCyc 3.5.1.76-RXN; BRENDA BR3213
- N-carbamoyl-D-amino-acid hydrolase (EC 3.5.1.77): an N-carbamoyl-D-amino acid + H2O = a D-amino acid + NH3 + CO2
   note: natural substrates, generic
   ids: KEGG R02190; MetaCyc 3.5.1.77-RXN; BRENDA BR3214
- Phthalyl amidase (EC 3.5.1.79): A phthalylamide + H2O = phthalic acid + a substituted amine
   note: natural substrates, generic
   ids: KEGG R05167; MetaCyc 3.5.1.79-RXN; BRENDA BR3216
- N-Acyl-D-amino-acid deacylase (EC 3.5.1.81): N-acyl-D-amino acid + H2O = a carboxylate + D-amino acid
   note: natural substrates, generic
   ids: KEGG R02192; MetaCyc 3.5.1.81-RXN; BRENDA BR3219
- N-acyl-D-glutamate deacylase (EC 3.5.1.82): N-acyl-D-glutamate + H2O = a carboxylate + D-glutamate
   note: natural substrates, generic
   ids: KEGG R01581; MetaCyc 3.5.1.82-RXN; BRENDA BR3220
- N-Acyl-D-aspartate deacylase (EC 3.5.1.83): N-acyl-D-aspartate + H2O = a carboxylate + D-aspartate
   note: natural substrates, generic
   ids: KEGG R02182; MetaCyc 3.5.1.83-RXN; BRENDA BR3221
- peptide deformylase (EC 3.5.1.88): formyl-L-methionyl peptide + H2O = formate + methionyl peptide
   note: natural substrates
   ids: KEGG R05635; MetaCyc 3.5.1.88-RXN; SABIO-RK 5233; BRENDA BR36960
- asparaginase (EC 3.5.1.1); glutaminase (EC 3.5.1.2): L-asparagine + hydroxylamine = NH3 + beta-L-aspartylhydroxamate
   note: natural substrates
   ids: KEGG R01485; MetaCyc ASPARTYLTRANSFERASE-RXN; SABIO-RK 1658; BRENDA BR44115
- peptidoglycan-N-acetylglucosamine deacetylase (EC 3.5.1.104): 4-methylumbelliferyl acetate + H2O = 4-methylumbelliferone + acetate
   note: natural substrates
   ids: KEGG R04141; MetaCyc 3.1.1.56-RXN; SABIO-RK 3862; BRENDA BR48137
-  N-substituted formamide deformylase (EC 3.5.1.91): N-benzylformamide + H2O = formate + benzylamine
   note: natural substrates
   ids: KEGG R07303; MetaCyc 3.5.1.91-RXN; SABIO-RK 8363; BRENDA BR48714
- acyl-homoserine-lactone acylase (EC 3.5.1.97): an N-acyl-L-homoserine lactone + H2O = L-homoserine lactone + a carboxylate
   note: natural substrates, generic
   ids: MetaCyc 3.5.1.97-RXN; BRENDA BR48789
-  (EC 3.5.1); hippurate hydrolase (EC 3.5.1.32); 4-aminobenzoylglutamate hydrolase (EC 3.5.1.B18): N2-(4-aminobenzoyl)-L-glutamate + H2O = 4-aminobenzoate + L-glutamate
   note: natural substrates
   ids: MetaCyc RXN0-5040; BRENDA BR48940
- (R)-amidase (EC 3.5.1.100): (R)-piperazine-2-carboxamide + H2O = (R)-piperazine-2-carboxylate + NH3
   note: In addition |FRAME: CPD-11626| is hydrolysed to |FRAME: CPD-11627| and |FRAME: AMMONIA|; |FRAME: CPD-11631| is hydrolysed to (R)-piperazine-2-tert-butylcarboxylic acid and |FRAME: AMMONIA|. The enzyme does not act on the other amide substrates of |FRAME: AMIDASE-RXN "EC 3.5.1.4"| (amidase).; natural substrates
   ids: MetaCyc RXN-10759; BRENDA BR49102
- (R)-amidase (EC 3.5.1.100): beta-alaninamide + H2O = beta-alanine + NH3
   note: natural substrates
   ids: MetaCyc RXN-10760; BRENDA BR49103
- L-proline amide hydrolase (EC 3.5.1.101): (S)-piperidine-2-carboxamide + H2O = (S)-piperidine-2-carboxylate + NH3
   note: |FRAME: CPD-11631| is hydrolysed to |FRAME: CPD-11623| and |FRAME: AMMONIA|, |FRAME: CPD-11633| is hydrolysed to |FRAME: CPD-11623| and  |FRAME: AMMONIA|.; natural substrates
   ids: MetaCyc RXN-10757; BRENDA BR49104
- L-proline amide hydrolase (EC 3.5.1.101); aryl-acylamidase (EC 3.5.1.13): L-prolinamide + H2O = L-proline + NH3
   note: |FRAME: CPD-11631| is hydrolysed to |FRAME: CPD-11623| and |FRAME: AMMONIA|, |FRAME: CPD-11633| is hydrolysed to |FRAME: CPD-11623| and  |FRAME: AMMONIA|.; natural substrates
   ids: MetaCyc RXN-10758; BRENDA BR49105
- fatty acid amide hydrolase (EC 3.5.1.99): oleamide + H2O = oleic acid + NH3
   note: natural substrates
   ids: MetaCyc RXN-10756; BRENDA BR49106
- ureidoacrylate amidohydrolase (EC 3.5.1.110): ureidoacrylate + H2O = aminoacrylate + NH3 + CO2
   note: natural substrates
   ids: MetaCyc RXN-12894; BRENDA BR50060,BS418114
- ureidoacrylate amidohydrolase (EC 3.5.1.110): Methylureidoacrylate + H2O <=> Methylaminoacrylate + CO2 + Ammonia
   note: natural substrates
   ids: MetaCyc RXN-12895; BRENDA BR50063
- ureidoacrylate amidohydrolase (EC 3.5.1.110): Methylureidoacrylate + H2O <=> Methylaminoacrylate + Carbamate
   note: The enzyme also shows activity towards ureidoacrylate. Part of the Rut pyrimidine catabolic pathway.; natural substrates
   ids: MetaCyc RXN-12896; BRENDA BR50064
- N-acyl-aliphatic-L-amino acid amidohydrolase (EC 3.5.1.14): an N-acyl-aliphatic-L-amino acid + H2O = an aliphatic L-amino acid + a carboxylate
   note: natural substrates, generic
   ids: MetaCyc AMINOACYLASE-RXN; BRENDA BR50810
- N-acyl-aromatic-L-amino acid amidohydrolase (EC 3.5.1.114); N-acyl-aliphatic-L-amino acid amidohydrolase (EC 3.5.1.14): an N-acetyl-L-cysteine-S-conjugate + H2O = an L-cysteine-S-conjugate + acetate
   note: natural substrates
   ids: MetaCyc RXN-13684; BRENDA BR50811
- mycothiol S-conjugate amidase (EC 3.5.1.115): a mycothiol S-conjugate + H2O = an N-acetyl L-cysteine-S-conjugate + 1-O-(2-amino-2-deoxy-alpha-D-glucopyranosyl)-1D-myo-inositol
   note: natural substrates
   ids: MetaCyc RXN-14640; BRENDA BR50814
- nicotinamidase (EC 3.5.1.19); amidase (EC 3.5.1.4); pyrazinamidase (EC 3.5.1.B15): pyrazinamide + H2O = pyrazinoic acid + NH3
   note: natural substrates
   ids: MetaCyc PYRAZIN-RXN; BRENDA BR51470
- protein deglycase (EC 3.5.1.124): an S-(1-hydroxy-2-oxopropyl)-[protein]-L-cysteine + H2O = a [protein]-L-cysteine + (R)-lactate
   note: natural substrates, protein
   ids: MetaCyc RXN-17634; BRENDA BR51902
- oxamate amidohydrolase (EC 3.5.1.126): oxamate + H2O = oxalate + NH3
   note: natural substrates
   ids: MetaCyc RXN-9509; BRENDA BR51989
- jasmonoyl-L-amino acid hydrolase (EC 3.5.1.127): a jasmonoyl-L-amino acid + H2O = jasmonate + an L-amino acid
   note: natural substrates, generic
   ids: MetaCyc RXN-18493; BRENDA BR51990
- deaminated glutathione amidase (EC 3.5.1.128): N-(4-oxoglutaryl)-L-cysteinylglycine + H2O = 2-oxoglutarate + L-cysteinylglycine
   note: natural substrates
   ids: MetaCyc RXN-18696; BRENDA BR52372
- N5-(cytidine 5'-diphosphoramidyl)-L-glutamine hydrolase (EC 3.5.1.129): N5-(cytidine 5'-diphosphoramidyl)-L-glutamine + H2O = cytidine 5'-diphosphoramidate + L-glutamate
   note: natural substrates
   ids: MetaCyc RXN-20030; BRENDA BR52546
- Nalpha-acyl-L-glutamine aminoacylase (EC 3.5.1.133): an Nalpha-acyl-L-glutamine + H2O = L-glutamine + a carboxylate
   note: natural substrates, generic
   ids: MetaCyc RXN-19541; BRENDA BR52852
- amidase (EC 3.5.1.4): ethyl acetate + H2O = acetate + ethanol
   note: general reaction; natural substrates
   ids: KEGG R00628; MetaCyc ACETYLESTERASE-RXN,RXN-17577; SABIO-RK 10565; BRENDA BR52933,BR6353
- (indol-3-yl)acetyl-L-aspartate hydrolase (EC 3.5.1.134): (indol-3-yl)acetyl-L-aspartate + H2O = (indol-3-yl)acetate + L-aspartate
   note: IAA-amino acid conjugates studied in Arabidopsis thaliana are formed through the action of GH3 family members that catalyze this reaction |CITS: [15659623]|.; natural substrates
   ids: MetaCyc RXN-20753; BRENDA BR52946
- N4-acetylcytidine amidohydrolase (EC 3.5.1.135): N4-acetylcytidine + H2O = cytidine + acetate
   note: natural substrates
   ids: MetaCyc RXN-21270; BRENDA BR53085
- N-methylcarbamate hydrolase (EC 3.5.1.137): an N-methyl carbamate ester + H2O = an alcohol + methylamine + CO2
   note: natural substrates
   ids: MetaCyc RXN-22491; BRENDA BR53376
- 6-aminohexanoate-oligomer exohydrolase (EC 3.5.1.46): 4-nitrophenyl butyrate + H2O = 4-nitrophenol + butyrate
   note: natural substrates
   ids: MetaCyc RXN-20738; SABIO-RK 9766; BRENDA BS115376
- penicillin amidase (EC 3.5.1.11); aculeacin-A deacylase (EC 3.5.1.70): penicillin G + H2O = 6-aminopenicillanate + phenylacetic acid
   note: natural substrates
   ids: KEGG R04103; MetaCyc RXN-17099; SABIO-RK 3830; BRENDA BS116006
- amidase (EC 3.5.1.4); acetylspermidine deacetylase (EC 3.5.1.48); acetylputrescine deacetylase (EC 3.5.1.62): acetylcadaverine + H2O = cadaverine + acetate
   note: natural substrates
   ids: MetaCyc RXN-21416; BRENDA BS116352
- Nalpha-acyl-L-glutamine aminoacylase (EC 3.5.1.133); Nalpha-benzyloxycarbonylleucine hydrolase (EC 3.5.1.64): Nalpha-benzyloxycarbonyl-L-Gln + H2O = benzyl alcohol + CO2 + L-Gln
   note: natural substrates
   ids: MetaCyc RXN-19542; BRENDA BS116369
- asparaginase (EC 3.5.1.1); glutaminase (EC 3.5.1.2): L-glutamic acid gamma-hydroxamate + H2O = L-Glu + hydroxylamine
   note: natural substrates
   ids: MetaCyc RXN1R65-43; SABIO-RK 6921; BRENDA BS140245
-  (EC 3.5.1); aryl-acylamidase (EC 3.5.1.13): acetaminophen + H2O = 4-aminophenol + acetate
   note: natural substrates
   ids: MetaCyc RXN-19419; BRENDA BS140310
- aspartoacylase (EC 3.5.1.15): glycyl-L-glutamic acid + H2O = glycine + L-glutamate
   note: This reaction is needed because automated instantiation of this case fails for the generic version |FRAME: 3.4.13.18-RXN|.; natural substrates
   ids: MetaCyc RXN0-6984; BRENDA BS140338
- aspartoacylase (EC 3.5.1.15): glycyl-L-aspartic acid + H2O = glycine + L-aspartate
   note: This reaction is needed because automated instantiation of this case fails for the generic version |FRAME: 3.4.13.18-RXN|.; natural substrates
   ids: MetaCyc RXN0-6987; BRENDA BS140339
- aspartoacylase (EC 3.5.1.15): glycyl-L-asparagine + H2O = glycine + L-asparagine
   note: This reaction is needed because automated instantiation of this case fails for the generic version |FRAME: 3.4.13.18-RXN|.; natural substrates
   ids: MetaCyc RXN0-6982; BRENDA BS140340
- aryl-acylamidase (EC 3.5.1.13); amidase (EC 3.5.1.4); formamidase (EC 3.5.1.49); mandelamide amidase (EC 3.5.1.86): propionamide + H2O = propionic acid + NH3
   note: natural substrates
   ids: MetaCyc RXN-14727; SABIO-RK 14159; BRENDA BS140503
- aryl-acylamidase (EC 3.5.1.13); amidase (EC 3.5.1.4); formamidase (EC 3.5.1.49); mandelamide amidase (EC 3.5.1.86): acetamide + H2O = acetic acid + NH3
   note: natural substrates
   ids: KEGG R00321; MetaCyc RXN-14728; SABIO-RK 808; BRENDA BS140504
- omega-amidase (EC 3.5.1.3); amidase (EC 3.5.1.4): glutaramic acid + H2O = glutaric acid + NH3
   note: natural substrates
   ids: MetaCyc RXN-21417; SABIO-RK 10248; BRENDA BS140507
- 4-acetamidobutyryl-CoA deacetylase (EC 3.5.1.51): 4-aminobutanoyl-CoA + H2O = 4-aminobutanoate + coenzyme A
   note: natural substrates
   ids: MetaCyc RXN-21419; BRENDA BS140555
- long-chain-fatty-acyl-glutamate deacylase (EC 3.5.1.55): N-stearoyl-L-glutamate + H2O = stearate + L-glutamate
   note: natural substrates, generic
   ids: MetaCyc 3.5.1.55-RXN; BRENDA BS140573
- amidase (EC 3.5.1.4); N-(long-chain-acyl)ethanolamine deacylase (EC 3.5.1.60); fatty acid amide hydrolase (EC 3.5.1.99): N-oleoylethanolamine + H2O = oleic acid + ethanolamine
   note: natural substrates
   ids: MetaCyc RXN-20506; BRENDA BS140622
- N-(long-chain-acyl)ethanolamine deacylase (EC 3.5.1.60): N-octadecanoylethanolamine + H2O = octadecanoic acid + ethanolamine
   note: natural substrates
   ids: MetaCyc RXN-20508; BRENDA BS140626
- N-formylglutamate deformylase (EC 3.5.1.68): beta-citryl-L-glutamate + H2O = citrate + L-glutamate
   note: natural substrates
   ids: MetaCyc RXN-20717; BRENDA BS140642
- N-formylglutamate deformylase (EC 3.5.1.68): beta-citryl-L-glutamine + H2O = citrate + L-glutamine
   note: natural substrates
   ids: MetaCyc RXN-20718; BRENDA BS140643
- N-acyl-aliphatic-L-amino acid amidohydrolase (EC 3.5.1.14): Gly-Met + H2O = glycine + L-methionine
   note: This reaction is needed because automated instantiation of this case fails for the generic version |FRAME: 3.4.13.18-RXN|.; natural substrates
   ids: MetaCyc RXN0-6974; BRENDA BS17165
- amidase (EC 3.5.1.4): 2-arachidonoylglycerol + H2O = arachidonic acid + glycerol
   note: natural substrates
   ids: MetaCyc RXN-18935; SABIO-RK 14931; BRENDA BS364031
- Nalpha-acyl-L-glutamine aminoacylase (EC 3.5.1.133); N-acyl-aliphatic-L-amino acid amidohydrolase (EC 3.5.1.14): N-3-methyl-3-hydroxy-hexanoyl-L-glutamine + H2O = 3-methyl-3-hydroxy-hexanoate + L-glutamine
   note: natural substrates
   ids: MetaCyc RXN-19540; BRENDA BS377205
-  N-substituted formamide deformylase (EC 3.5.1.91): N-butylformamide + H2O = formate + butylamine
   note: natural substrates
   ids: MetaCyc RXN-21418; SABIO-RK 8364; BRENDA BS377237
- (R)-amidase (EC 3.5.1.100): (R)-piperidine-3-carboxamide + H2O = (R)-piperidine-3-carboxylic acid + NH3
   note: natural substrates
   ids: MetaCyc RXN-14173; BRENDA BS380817
- peptidoglycan-N-acetylglucosamine deacetylase (EC 3.5.1.104): peptidoglycan-N-acetyl-D-glucosamine + H2O = peptidoglycan-D-glucosamine + acetate
   note: natural substrates
   ids: MetaCyc RXN-11290; BRENDA BR48930,BS394682
- (R)-amidase (EC 3.5.1.100): (R)-piperazine-2-tert-butylcarboxamide + H2O = (R)-piperazine-2-carboxylate + tert-butylamine
   note: natural substrates
   ids: MetaCyc RXN-14174; BRENDA BS399211
- L-proline amide hydrolase (EC 3.5.1.101): (S)-piperazine-2-carboxamide + H2O = (S)-piperazine-2-carboxylic acid + NH3
   note: natural substrates
   ids: MetaCyc RXN-13714; BRENDA BS399234
- acyl-homoserine-lactone acylase (EC 3.5.1.97): N-(3-oxohexanoyl)-DL-homoserine lactone + H2O = homoserine lactone + 3-oxohexanoate
   note: natural substrates
   ids: MetaCyc RXN-10044; BRENDA BS405909,BS420998
- acyl-homoserine-lactone acylase (EC 3.5.1.97): N-butyryl homoserine lactone + H2O = homoserine lactone + butanoate
   note: natural substrates
   ids: MetaCyc RXN-10043; BRENDA BS405918
- acyl-homoserine-lactone acylase (EC 3.5.1.97): N-octanoyl-DL-homoserine lactone + H2O = homoserine lactone + octanoate
   note: natural substrates
   ids: MetaCyc RXN-10045; BRENDA BS406027,BS406028
- acyl-homoserine-lactone acylase (EC 3.5.1.97): N-3-oxododecanoyl-L-homoserine lactone + H2O = L-homoserine lactone + 3-oxododecanoic acid
   note: natural substrates
   ids: MetaCyc RXN-10042; BRENDA BS414902
- acyl-homoserine-lactone acylase (EC 3.5.1.97): N-(3-oxooctanoyl)-L-homoserine lactone + H2O = homoserine lactone + 3-oxooctanoate
   note: natural substrates
   ids: MetaCyc RXN-10046; BRENDA BS421000
- 1-carboxybiuret hydrolase (EC 3.5.1.131): 1-carboxymalonamide + H2O = 1-carboxymalonamic acid + NH3
   note: natural substrates
   ids: MetaCyc RXN-20067; BRENDA BS442694
- N-(long-chain-acyl)ethanolamine deacylase (EC 3.5.1.60); fatty acid amide hydrolase (EC 3.5.1.99): N-linoleoylethanolamide + H2O = linoleate + ethanolamine
   note: natural substrates
   ids: MetaCyc RXN-20509; SABIO-RK 15171; BRENDA BS448798
- Nalpha-acyl-L-glutamine aminoacylase (EC 3.5.1.133): (E)-3-methyl-2-hexenoyl-L-glutamine + H2O = L-glutamine + (E)-3-methyl-2-hexenoic acid
   note: natural substrates
   ids: MetaCyc RXN-19539; BRENDA BS449108
- protein-glutamine glutaminase (EC 3.5.1.44): protein L-glutamine + H2O = protein L-glutamate + NH3
   note: natural substrates
   ids: KEGG R02622; BRENDA BR29511
- Pup amidohydrolase (EC 3.5.1.119): [Prokaryotic ubiquitin-like protein]-L-glutamine + H2O <=> Prokaryotic ubiquitin-like protein + Ammonia
   note: natural substrates, protein
   ids: BRENDA BR51241
- choloylglycine hydrolase (EC 3.5.1.24): glycodeoxycholic acid + H2O = 3alpha,12alpha-dihydroxy-5beta-cholanate + Gly
   note: natural substrates
   ids: KEGG R04486; BRENDA BS140401
- choloylglycine hydrolase (EC 3.5.1.24); chenodeoxycholoyltaurine hydrolase (EC 3.5.1.74): taurodeoxycholic acid + H2O = 3alpha,12alpha-dihydroxy-5beta-cholanate + taurine
   note: natural substrates
   ids: KEGG R04487; BRENDA BS140403
- omega-amidase (EC 3.5.1.3); amidase (EC 3.5.1.4): monoamidated dicarboxylate + H2O = dicarboxylate + ammonia
   note: natural substrates
   ids: KEGG R03804; BRENDA BS140486
-  (EC 3.5.1); amidase (EC 3.5.1.4): acetohydrazide + H2O = hydrazine + acetate
   note: natural substrates
   ids: BRENDA BS140513
- glutaryl-7-aminocephalosporanic-acid acylase (EC 3.5.1.93): benzylpenicillin + H2O = (2R,4S)-2-[(R)-carboxy(2-phenylacetamido)methyl]-5,5-dimethyl-1,3-thiazolidine-4-carboxylic acid
   note: natural substrates
   ids: KEGG R04318; BRENDA BS140793
- N-acyl-aliphatic-L-amino acid amidohydrolase (EC 3.5.1.14): N-acyl-L-amino acid + H2O = carboxylate + L-amino acid
   note: general reaction   aliphatic L-amino acid; natural substrates, generic
   ids: KEGG R01263; BRENDA BS392746
- ureidoacrylate amidohydrolase (EC 3.5.1.110): ureidoacrylate peracid + H2O = peroxyaminoacrylate + NH3 + CO2
   note: natural substrates
   ids: BRENDA BS418115
- Pup amidohydrolase (EC 3.5.1.119): Pupylated protein + H2O <=> Prokaryotic ubiquitin-like protein + Protein lysine
   note: natural substrates, protein
   ids: BRENDA BS430450
- 6-aminohexanoate-oligomer endohydrolase (EC 3.5.1.117): [N-(6-Aminohexanoyl)]n(n) + H2O <=> [N-(6-Aminohexanoyl)]n(n-x) + [N-(6-Aminohexanoyl)]n(x)
   note: natural substrates, generic, polymer
   ids: MetaCyc RXN-3963
- amidase (EC 3.5.1.4): ethyl propionate + H2O = ethanol + propionate
   note: natural substrates
   ids: SABIO-RK 10555; BRENDA BS115438
- aryl-acylamidase (EC 3.5.1.13); amidase (EC 3.5.1.4): phenetidine + acetate = phenacetin + H2O
   note: natural substrates
   ids: SABIO-RK 13451; BRENDA BS140495
- succinyl-diaminopimelate desuccinylase (EC 3.5.1.18): Asp-Leu + H2O = Asp + Leu
   note: natural substrates
   ids: SABIO-RK 13274; BRENDA BS358910
- ceramidase (EC 3.5.1.23): C18:0-ceramide + H2O = stearate + sphingosine
   note: natural substrates
   ids: SABIO-RK 10282; BRENDA BS413305
- ceramidase (EC 3.5.1.23): C18:1-ceramide + H2O = oleate + sphingosine
   note: natural substrates
   ids: SABIO-RK 10305; BRENDA BS413306
- ceramidase (EC 3.5.1.23): C24:0-ceramide + H2O = C24:0 fatty acid + sphingosine
   note: natural substrates
   ids: SABIO-RK 13802; BRENDA BS413309
- ceramidase (EC 3.5.1.23): D-erythro-C24:1-ceramide + H2O = C24:1 fatty acid + D-erythro-sphingosine
   note: natural substrates
   ids: SABIO-RK 13803; BRENDA BS413342
- long-chain-fatty-acyl-glutamate deacylase (EC 3.5.1.55): N-Long-chain-fatty-acyl-L-glutamate + H2O <=> Long-chain carboxylate + L-Glutamate
   note: natural substrates, generic
   ids: KEGG R02040
- N-acetylmuramoyl-L-alanine amidase (EC 3.5.1.28): N-Acetylmuramoyl-Ala + H2O <=> N-Acetylmuramate + L-Alanine
   note: natural substrates
   ids: KEGG R04112
- peptide deformylase (EC 3.5.1.88): N-Formyl-L-methionylaminoacyl-tRNA + H2O <=> Formate + L-Methionylaminoacyl-tRNA
   note: natural substrates, generic, nucleotide
   ids: KEGG R04268
- peptide-N4-(N-acetyl-beta-glucosaminyl)asparagine amidase (EC 3.5.1.52): 4-N-(N-Acetyl-D-glucosaminyl)-protein + H2O <=> N-Acetyl-beta-D-glucosaminylamine + Peptide L-aspartate
   note: natural substrates, protein
   ids: KEGG R08707
- [amino group carrier protein]-lysine hydrolase (EC 3.5.1.130): LysW-gamma-L-lysine + H2O <=> L-Lysine + alpha-Aminoadipate carrier protein LysW
   note: natural substrates, protein
   ids: 
- ureidoacrylate amidohydrolase (EC 3.5.1.110): (Z)-3-Ureidoacrylate peracid + H2O <=> (Z)-3-Peroxyaminoacrylate + Carbamate
   note: natural substrates
   ids: 
- ureidoacrylate amidohydrolase (EC 3.5.1.110): (Z)-2-Methylureidoacrylate peracid + H2O <=> (Z)-2-Methylperoxyaminoacrylate + Carbamate
   note: natural substrates
   ids: 
- ureidoacrylate amidohydrolase (EC 3.5.1.110): (Z)-2-Methylureidoacrylate peracid + H2O <=> (Z)-2-Methylperoxyaminoacrylate + CO2 + Ammonia
   note: natural substrates
   ids: 
-  (EC 3.5.1): OA-6129 C + H2O <=> Deacetylepithienamycin F + Pantothenate
   note: natural substrates
   ids: 
- N-malonylurea hydrolase (EC 3.5.1.95): 3-Oxo-3-ureidoisobutyrate + H2O <=> Methylmalonate + Urea
   note: natural substrates
   ids: 
- [amino group carrier protein]-ornithine hydrolase (EC 3.5.1.132): LysW-L-ornithine + H2O <=> L-Ornithine + alpha-Aminoadipate carrier protein LysW
   note: natural substrates, protein
   ids: 
- 6-aminohexanoate-oligomer exohydrolase (EC 3.5.1.46): [N-(6-Aminohexanoyl)]n(n) + H2O <=> [N-(6-Aminohexanoyl)]n(n-1) + 6-Aminohexanoate
   note: natural substrates, polymer
   ids: 
- 6-aminohexanoate-oligomer endohydrolase (EC 3.5.1.117); 6-aminohexanoate-oligomer exohydrolase (EC 3.5.1.46): [N-(6-Aminohexanoyl)]n <=> N-(6-Aminohexanoyl)-6-aminohexanoate
   note: natural substrates, polymer
   ids: 
- protein deglycase (EC 3.5.1.124): Protein Nomega-(1-hydroxy-2-oxopropyl)-L-arginine + H2O <=> Protein-L-arginine + Lactate
   note: natural substrates
   ids: 
- protein deglycase (EC 3.5.1.124): Protein N6-(1-hydroxy-2-oxopropyl)-L-lysine + H2O <=> Protein lysine + Lactate
   note: natural substrates
   ids: 
- protein deglycase (EC 3.5.1.124): Protein S-(1-hydroxy-2-oxopropyl)-L-cysteine + H2O <=> [Protein]-L-cysteine + Lactate
   note: natural substrates
   ids: 
- Nalpha-acyl-L-glutamine aminoacylase (EC 3.5.1.133): N-Acyl-L-glutamine + H2O <=> L-Glutamine + Carboxylate
   note: natural substrates
   ids: 
- N-acetylmuramoyl-L-alanine amidase (EC 3.5.1.28): lipid II + H2O = ditrans,octacis-undecaprenyldiphospho-N-acetyl-(N-acetylglucosaminyl)muramate + peptidoglycan pentapeptide
   note: Hydrolyses the link between N-acetylmuramoyl residues and L-amino acid residues in certain cell-wall glycopeptides.; natural substrates, generic
   ids: MetaCyc 3.4.24.32-RXN